Organism: Homo sapiens

Regulation collected from pathway and interaction resources:
1. Signalling regulators without a cited paper, each inhibits [this gene product]: GNB5, KCNJ3 [KEGG]
2. Signalling regulators without a cited paper, each activates [this gene product]: PRKCA [KEGG, Wang]
3. hsa-miR-24-3p targets the mRNA of [this gene product] [miRTarBase; PMID 31486848]
4. Binding partners, no direction known: DTX2 [HINT, HuRI, IntAct; PMID 33961781, 32296183]; NMT1 [HINT, HPRD; PMID 33961781, 36181773, 8360179]

Intercellular roles and location: intracellular

Target: HPCA
Identifier: P84074
Protein name: Neuron-specific calcium-binding protein hippocalcin